A KEGG ortholog group

Functional classification
* KEGG Orthology (KO) > Not Included in Pathway or Brite > Poorly characterized > Function unknown

This ortholog is uncharacterized protein.
KEGG ortholog K06882

Cross-references
* COG: COG3401
